A compound

[Properties]
Formula: C5H10Br2O2
Exact mass: 259.9048
Mol weight: 261.94

The compound described above: 2,2-Bis(bromomethyl)propane-1,3-diol
KEGG compound C19199
Also called: Pentaerythritol dibromide

[Cross-references]
CAS: 3296-90-0
PubChem: 124489871
ChEBI: 82294
